SynGO synapse annotation of Filip1
GO-CAM causal activity model. Organism: Rattus norvegicus.
Rationale: This paper describes that "exogenous FILIP localised to dendritic spines and dendrites of primary cultured hippocampal neurons." 12/6/2017 Pim Inference of actin cytoskeleton term: "1) FILIP1 has been identified as an interactor of the actin-crosslinking protein Filamin A, see Fig 3 in PMID 12055638. In COS7 cells GFP-tagged FILIP1 shows a fibre-like distribution and co-localizes with phalloidin staining of filamentous actin (Fig 2 in PMID 12055638). Deletion of the Filamin-interaction portion of FILIP disrupts this distribution, indicating that FILIP1 can interact with the actin cytoskeleton via Filamin A. Given the similar distribution of FILIP1 and Filamin A in neurons, both enriched in spines, it is highly likely that also in neuronal spines, FILIP1 is bound to actin through Filamin A.". Experimental description: Localization is based on overexpression of Flag-tagged FILIP. In the M&M the following is described: "The full-length rat l-FILIP cDNA was amplified using PCR and inserted into the pCAGGS vector". But note that the construct is expressed mouse hippocampal neurons.

Annotated activities:
1. activity of Filip1 [PMID 25220605]
   occurs in: postsynaptic actin cytoskeleton (part of glutamatergic synapse (part of hippocampal formation)) [PMID 25220605]

Gene products: Filip1